Compound: (6R)-6beta-Hydroxy-1,4,5,6-tetrahydronicotinamide-adenine dinucleotide
KEGG compound C20482
Also called: (R)-NADH-hydrate; (R)-NADHX

## Properties
  Formula: C21H31N7O15P2
  Exact mass: 683.1353
  Mol weight: 683.46

## Reactions
  (6R)-6beta-Hydroxy-1,4,5,6-tetrahydronicotinamide-adenine dinucleotide <=> (6S)-6beta-Hydroxy-1,4,5,6-tetrahydronicotinamide-adenine dinucleotide (R10280, EC 5.1.99.6)

## Cross-references
  PubChem: 163312219
  ChEBI: 134125
